MNXR172516: reaction in the MetaNetX namespace

Reaction: p53-[monomethyl]K372 (MNXM1099968) + S-adenosyl-L-homocysteine (MNXM1102167) = p53-K372 (MNXM1099969) + (S)-S-adenosyl-L-methionine (MNXM1363766)
Not balanced or not checked.
EC numbers: 2.1.1.43 (Transferred entry: 2.1.1.354)

The same reaction in each source database:
- SABIO-RK 14681: S-Adenosyl-L-methionine + p53-K372 = S-Adenosyl-L-homocysteine + p53-[monomethyl]K372
